Ras/Raf/MEK/ERK signaling pathway activation
Recent Perspectives on Cardiovascular Toxicity Associated with Colorectal Cancer Drug Therapy. Monu Kumar Kashyap, et al. Pharmaceuticals (Basel). 2023 Oct;16(10). PMC10610064, F4

Ras/Raf/MEK/ERK signaling pathway activation. It denotes a critical protein that is phosphorylation-controlled. Rtk, receptor tyrosine kinase, or RTK mammal son-of-sevenless; MAPK, mitogen-activated protein kinase kinase; ERK, extracellular signal-regulated kinase; Shc, Src homology 2 domain-containing protein.
